Haiman2020 - Full Kinase Regulatory Model of Erythrocyte Glycolysis (BioModels MODEL2012150001): PFK f6p c binding
Organism: an unnamed organism
5 reactions.

1. pfk_R0_A-f6p binding (PFK_R02)
   D-Fructose 6-phosphate + PFK-atp complex (pfk_R0_A_c) ⇌ PFK-atp-f6p complex  (cytosol)

2. pfk_R1_A-f6p binding (PFK_R12)
   D-Fructose 6-phosphate + PFK-atp-amp complex (pfk_R1_A_c) ⇌ PFK-atp-f6p-amp complex (pfk_R1_AF_c)  (cytosol)

3. pfk_R2_A-f6p binding (PFK_R22)
   D-Fructose 6-phosphate + PFK-atp-amp complex (pfk_R2_A_c) ⇌ PFK-atp-f6p-amp complex (pfk_R2_AF_c)  (cytosol)

4. pfk_R3_A-f6p binding (PFK_R32)
   D-Fructose 6-phosphate + PFK-atp-amp complex (pfk_R3_A_c) ⇌ PFK-atp-f6p-amp complex (pfk_R3_AF_c)  (cytosol)

5. pfk_R4_A-f6p binding (PFK_R42)
   D-Fructose 6-phosphate + PFK-atp-amp complex (pfk_R4_A_c) ⇌ PFK-atp-f6p-amp complex (pfk_R4_AF_c)  (cytosol)